Diterpenoid biosynthesis in an organism that the file does not name
Subsystem of Published model mus_musculus, a genome-scale metabolic model of an organism that the file does not name. It holds 4 reactions.
The model file names no subsystems; reactions are grouped by the subsystem or pathway that their identifiers have in BiGG, VMH, KEGG or MetaCyc, so a group may be only a fragment of its pathway.

1. rxn04219
   Gibberellin A20 => Gibberellin A5  (cytosol)

2. rxn04220
   Gibberellin A5 => Gibberellin A3  (cytosol)

3. rxn04222
   Gibberellin A9 => 2,3-Dehydro-gibberellin A9  (cytosol)

4. rxn04223
   2,3-Dehydro-gibberellin A9 => Gibberellin A7  (cytosol)